RPL27B (SGD:S000002879)
GO-CAM causal activity model. Organism: Saccharomyces cerevisiae S288C.

Annotated activities:
- RPL27B acts in cytoplasmic translation [curator inference: PMID 23212245]
- RPL27B has structural constituent of ribosome [curator inference: PMID 23212245]
Other statements:
- RPL27B (part of cytosolic large ribosomal subunit) [author statement without traceable support: PMID 9559554]
- RPL27B (part of preribosome, large subunit precursor) [direct assay: PMID 23212245]